# SPHK2, sphingosine kinase 2 (Macaca mulatta)

Lipid-related gene in the LIPID MAPS Proteome Database (LMP014891). Gene ID 718088. UniProt F6XJ72.

Alternate names: sphingosine kinase 2;
Map Location: chromosome:19
KEGG pathways: Calcium signaling pathway; Fc gamma R-mediated phagocytosis; Metabolic pathways; Sphingolipid metabolism; Sphingosine degradation; Tuberculosis; VEGF signaling pathway
GO function: D-erythro-sphingosine kinase activity (IEA); NAD+ kinase activity (IEA); diacylglycerol kinase activity (IEA)
GO process: blood vessel development (IEA); brain development (IEA); positive regulation of cell proliferation (IEA); protein kinase C-activating G-protein coupled receptor signaling pathway (IEA); sphingosine metabolic process (IEA)
GO component: cytosol (IEA); lysosomal membrane (IEA)
Domains: ATP-NAD kinase-like domain; Diacylglycerol kinase, catalytic domain